Text mining of the figure suggests these Homo sapiens genes: LBP, CD14, SIGIRR, TIRAP, MYD88, TRAF3, TOLLIP, TANK, TRAF6, MIR21, PDCD4, IRF3, TLR4

Caption: Arrows indicate sites of inhibition. Sigirr inhibits the initiation of this pathway by preventing TLR4's interaction with MyD88. IRAK-M and TOLLIP both prevent the dissociation of IRAKs from MyD88. TRIAD3A has several mechanisms of inhibition by interacting within the Toll-interleukin-1 receptor domains of TIRAP, TRIF, and RIP1. Overexpression of TRIAD3 also degrades TLR4. A20 is a de-ubiquitinating enzyme which removes ubiquitin moieties from TRAF6 to prevent downstream signaling. miR-21 is a microRNA targeting the protein PDCD4 and preventing activation of NF-κB. VACV A52R is a viral protein that prevents the formation of IRAK TRAF6 complexes. TANK prevents the ubiquitination of TRAF6 suppressing further downstream signaling. ST2825 a synthetic compound, prevents MyD88's association with IRAKs. DUBA cleaves polyubiquitin chains from TRAF3 to suppress type I interferons.
Paper: Potential association between TLR4 and chitinase 3-like 1 (CHI3L1/YKL-40) signaling on colonic epithelial cells in inflammatory bowel disease and colitis-associated cancer. Alan Kamba, et al. Curr Mol Med. ;13(7):1110-1121. PMC3661706, F1
Pathway figure: Association between TLR4 and chitinase 3-like 1 (CHI3L1/YKL-40) signaling on colonic epithelial cells in inflammatory bowel disease and colitis-associated cancer
